HOXD10: pathway-derived functional interactions
Reactome functional interaction network. Organism: Homo sapiens.

- HOXD10 is acted on by [expression control] TCF12.